Samd8, sterile alpha motif domain containing 8 (Mus musculus)

Lipid-related gene in the LIPID MAPS Proteome Database (LMP000892). Gene ID 67630. UniProt Q14AQ4.

Synonyms: 1110053F04Rik; 1700010P07Rik; SMSr
Map Location: 14 14 B
GO process: ceramide biosynthetic process (IEA); regulation of ceramide biosynthetic process (IEA)
GO component: integral component of endoplasmic reticulum membrane (IEA)
Domains: Sphingomyelin synthase-like domain; Sterile alpha motif domain; Sterile alpha motif, type 1; Sterile alpha motif/pointed domain